# SAH_riboswitch regulon

Organism: Azoarcus sp. EbN1
Source: RegPrecise 3
Regulator type: RNA regulatory element
Size: 3 genes in 2 operons
Method: comparative genomics reconstruction; positions are relative to the first gene's start codon

Regulated operons:
- metH. Element: TTGCTGAGGAGCGCT... at -169 (score 48.1). Genes: metH (ebA3184): 5-methyltetrahydrofolate--homocysteine methyltransferase (EC 2.1.1.13).
- ahcY-metF. Element: CTGCCGAGGAGCGCT... at -139 (score 48). Genes: ahcY (ebA1874): Adenosylhomocysteinase (EC 3.3.1.1); metF (ebA1875): 5,10-methylenetetrahydrofolate reductase (EC 1.5.1.20).

Biological process: Methionine metabolism
Effector: S-adenosylhomocysteine
Regulator family: RF01057
Regulog: SAH_riboswitch - Various betaproteobacteria
